Hippo pathway signaling in Drosophila and mammals.Note: (A) Signaling diagram
Emerging role of Hpo signaling and YAP in hepatocellular carcinoma. Vicente Valero, et al. J Hepatocell Carcinoma. 2015;2:69-78. PMC4918286, F1

Hippo pathway signaling in Drosophila and mammals.Note: (A) Signaling diagram. Corresponding proteins in Drosophila and mammals are indicated by matching colors and shapes. Direct biochemical interactions are indicated by solid lines or drawn as proteins in direct contact with each other. Dashed lines indicate genetic interactions for which no direct protein-protein interactions have been reported. Arrowed or blunted ends indicate activation or inhibition, respectively. Also shown are selected target genes. Yki- or YAP/TAZ-interacting transcription factors other than Sd (Drosophila) or TEAD (mammals) are collectively listed in a box. Adapted from Dev. Cell, 19(4), Pan D, The hippo signaling pathway in development and cancer, 491–505, Copyright © 2010, with permission from Elsevier. (B) A normal (left) and a yki-overexpressing (right) Drosophila wing imaginal disc. Adapted from Cell, 122(3), Huang J, Wu S, Barrera J, Matthews K, Pan D, The Hippo signaling pathway coordinately regulates cell, 421–434, Copyright © 2005, with permission from Elsevier. (C) A normal (left) and a YAP-overexpressing (right) mouse liver. The dramatic increase in organ size induced by Yki/YAP overexpression illustrates the potent growth-regulatory activity of Hippo signaling in Drosophila and mammals. Adapted from Cell, 130(6), Dong J, Feldmann G, Huang J, et al, Elucidation of a universal size-control mechanism in Drosophila and mammals, 1120–1133, Copyright © 2007, with permission from Elsevier.

Automatic matches of the figure's words to Homo sapiens gene names (unchecked): APP, FRMD1, NF2, MST1, RASSF6, AJUBA, LATS2, RUNX2, PAX3, TBX5, WG, BIRC5, AREG
